Relations of Homo sapiens dTDP-alpha-D-glucose(2-) in Recon X, through Pathway Commons
The pairs below are inferred automatically from reactions and complexes. Any citations are for those, not for the pair itself.

dTDP-alpha-D-glucose(2-) is produced from alpha-D-glucose 1-phosphate(2-); dTTP(4-).
dTDP-alpha-D-glucose(2-) is used to produce dTDP-4-dehydro-6-deoxy-alpha-D-glucose(2-) [PMID 12477932].